Organism: Homo sapiens

Regulation collected from pathway and interaction resources:
Small molecules without a cited paper, each acts on [this gene product]: 3385 [CancerDrugsDB]

Intercellular roles and location: intracellular, receptor, transmembrane, transmembrane predicted

Target: CYP4X1
Identifier: Q8N118
Protein name: Cytochrome P450 4X1